# Enasidenib (USAN/INN)
KEGG drug D10901

[Properties]
- Formula: C19H17F6N7O
- Exact mass: 473.1399
- Mol weight: 473.37

[Efficacy]
- Antineoplastic

[Targets]
- IDH2

[Pathways of the targets]
- 2-Oxocarboxylic acid metabolism (hsa01210)
- Biosynthesis of amino acids (hsa01230)
- Peroxisome (hsa04146)

[Class]
- Antineoplastic
- DG03328  Isocitrate dehydrogenase inhibitor

[Classification]
- Anatomical Therapeutic Chemical (ATC) classification > L ANTINEOPLASTIC AND IMMUNOMODULATING AGENTS > L01 ANTINEOPLASTIC AGENTS > L01X OTHER ANTINEOPLASTIC AGENTS > L01XM Isocitrate dehydrogenase (IDH) inhibitors > L01XM01 Enasidenib
- Drug groups > Antineoplastic > DG03328  Isocitrate dehydrogenase inhibitor > DG02837  Enasidenib
- Target-based classification of drugs > Enzymes > Oxidoreductases (EC1) > Dehydrogenases > IDH2

[Comment]
- ATC code: L01XM01
- Chemical structure group: DG02837
- Product (DG02837): D11044<US>

[Cross-references]
- CAS: 1446502-11-9
- PubChem: 340650305
- PDB-CCD: 69Q[PDBj]
